Left side:
- a 1,2-diacyl-3-O-[alpha-D-galactosyl-(1->6)-beta-D-galactosyl]-sn-glycerol [3-[α-D-galactosyl-(1→6)-β-D-galactosyl]-1,2-diacyl-sn-glycerol]: CHEBI:28396; formula C17H26O15R2, charge 0; SMILES [1*]C(=O)OC[C@H](CO[C@@H]1O[C@H](CO[C@H]2O[C@H](CO)[C@H](O)[C@H](O)[C@H]2O)[C@H](O)[C@H](O)[C@H]1O)OC([2*])=O
- H2O [water]: CHEBI:15377; formula H2O, charge 0; SMILES O
Right side:
- 2-acyl-3-O-[alpha-D-galactosyl-(1->6)-beta-D-galactosyl]-sn-glycerol [2-acyl-3-O-[α-D-galactosyl-(1→6)-β-D-galactosyl]-sn-glycerol]: CHEBI:228241; formula C16H27O14R, charge 0; SMILES [2*]C(=O)O[C@H](CO)CO[C@@H]1O[C@H](CO[C@H]2O[C@H](CO)[C@H](O)[C@H](O)[C@H]2O)[C@H](O)[C@H](O)[C@H]1O
- a fatty acid [fatty acid anion]: CHEBI:28868; formula CO2R, charge -1; SMILES *C(=O)[O-]
- H(+) [hydron]: CHEBI:15378; formula H, charge 1; SMILES [H+]
Reaction SMILES (left to right): [1*]C(=O)OC[C@H](CO[C@@H]1O[C@H](CO[C@H]2O[C@H](CO)[C@H](O)[C@H](O)[C@H]2O)[C@H](O)[C@H](O)[C@H]1O)OC([2*])=O.[H]O[H]>>[2*]C(=O)O[C@H](CO)CO[C@@H]1O[C@H](CO[C@H]2O[C@H](CO)[C@H](O)[C@H](O)[C@H]2O)[C@H](O)[C@H](O)[C@H]1O.*C(=O)[O-].[H+]
Status: preliminary, chemically balanced.

These participants make up RHEA:78087: a 1,2-diacyl-3-O-[alpha-D-galactosyl-(1->6)-beta-D-galactosyl]-sn-glycerol + H2O = 2-acyl-3-O-[alpha-D-galactosyl-(1->6)-beta-D-galactosyl]-sn-glycerol + a fatty acid + H(+)
Specific form of: a 1,2-diacyl-3-O-[alpha-D-galactosyl-(1->6)-beta-D-galactosyl]-sn-glycerol + H2O = acyl-3-O-[alpha-D-galactosyl-(1->6)-beta-D-galactosyl]-sn-glycerol + a fatty acid + H(+) (RHEA:48372)
